Organism: Burkholderia lata (strain ATCC 17760 / DSM 23089 / LMG 22485 / NCIMB 9086 / R18194 / 383)

Sub-pathway: S-adenosyl-L-methionine from L-methionine
Step 1 of 1: S-adenosylmethionine synthase, gene metK (Bcep18194_A6431), UniProt Q39BZ1, EC 2.5.1.6
  L-methionine + ATP + H2O = S-adenosyl-L-methionine + phosphate + diphosphate [RHEA:21080]
  Cofactors: Mg(2+), K(+)
  Location: Cytoplasm
  Evidence for the pathway: by sequence model

Pathway: S-adenosyl-L-methionine biosynthesis (amino-acid biosynthesis) in Burkholderia lata (strain ATCC 17760 / DSM 23089 / LMG 22485 / NCIMB 9086 / R18194 / 383).
